TCF7 (Homo sapiens): relations recorded in Comparative Toxicogenomics Database
This database curates links between chemicals and genes. Its gene-to-gene pairs are inferred by rule, often only because both genes are linked to the same chemical, so the cited papers may not show a direct effect.

TCF7 has its expression controlled by ARL6 [PMID 32522577]; INS [PMID 28628672]; PLAUR; TGFB1 [PMID 30165855].
TCF7 is affected by (+)-catechin [PMID 15465739]; 17beta-estradiol [PMID 30165855]; 3-isobutyl-1-methyl-7H-xanthine [PMID 28628672]; 5-aza-2'-deoxycytidine [PMID 19387464]; AH23848 [PMID 19407222]; Aflatoxin B2 alpha [PMID 30157460]; Arsenic Trioxide [PMID 27829220]; CGP 52608 [PMID 28238834]; Copper [PMID 30911355]; FR900359 [PMID 37730182]; Flavonoids analog [PMID 15465739]; N(alpha)-methyl-L-tryptophan [PMID 31054353]; Resveratrol [PMID 19167446, 21188121, 23557933]; S-(1,2-dichlorovinyl)-L-cysteine [PMID 35811015]; aflatoxin B1 [PMID 30157460]; aldehyde [PMID 25014914]; alpha-naphthoflavone [PMID 18762178]; amiodarone [PMID 19774075]; aristolochic acid A [PMID 33212167]; benzo[a]pyrene [PMID 20498004, 27901495, 30157460]; benzo[e]pyrene [PMID 30157460]; bisphenol A [PMID 33221593, 33670352]; bortezomib [PMID 20977926]; butanal [PMID 26079696]; cadmium atom [PMID 32522577].
TCF7 is affected by carbamazepine [PMID 25979313]; chelator [PMID 30911355]; copper(II) sulfate [PMID 19549813]; dexamethasone [PMID 28628672]; diazinon [PMID 22964155]; disodium selenite [PMID 18175754]; indometacin [PMID 28628672]; iron dichloride [PMID 35984750]; isoorientin [PMID 34019859]; lipopolysaccharide [PMID 21540303, 35811015]; methapyrilene [PMID 30157460]; naphthalene [PMID 14595851]; nickel atom [PMID 24768652, 25583101]; niclosamide [PMID 36318118]; paracetamol [PMID 22230336]; paraquat [PMID 28619522]; pentanal [PMID 26079696]; polyphenol [PMID 15465739]; propanal [PMID 26079696]; quercetin [PMID 22511755]; quercitrin [PMID 25193878]; testosterone [PMID 33359661]; tibolone [PMID 22217510]; valproic acid [PMID 17292431, 25979313].
TCF7 is in a complex with RORA.